Pathway figure: Acute intermittent porphyria (AIP), the most common acute porphyria, results from the reduced activity of the enzyme porphobilinogen deaminase (PBGD)
Paper: Direct Assay of Enzymes in Heme Biosynthesis for the Detection of Porphyrias by Tandem Mass Spectrometry. Porphobilinogen Deaminase. Yuesong Wang, et al. Anal Chem. ;80(7):2606-2611. PMC2565751, Scheme 1

Caption: Acute intermittent porphyria (AIP), the most common acute porphyria, results from the reduced activity of the enzyme porphobilinogen deaminase (PBGD). PBGD is the third enzyme in heme biosynthesis and catalyzes the stepwise condensation of four molecules of porphobilinogen (PBG) to form hydroxymethylbilane (HMB, ). HMB can be converted to uroporphyrinogen III by intramolecular rearrangement and ring closure by the fourth enzyme, uroporphyrinogen III synthase (UROS). An alternative pathway is spontaneous cyclization of HMB to uroporphyrinogen I, which becomes significant when UROS is deficient. Uroporphyrinogen III and uroporphyrinogen I can be further converted to other intermediates by uroporphyrinogen decarboxylase (UROD) in the cycle of heme biosynthesis.
